genetic interactor of prohibitins 3, mitochondrial
KEGG ortholog K19829
Symbol: GEP3, MTG3

Functional classification
- KEGG Orthology (KO) > Brite Hierarchies > Protein families: genetic information processing > Ribosome biogenesis
- Ribosome biogenesis > Eukaryotic type > Other ribosome biogenesis factors

Genes in model organisms
- Saccharomyces cerevisiae (budding yeast): GEP3

Cross-references
- COG: COG1161

References
- Paul MF et al. The putative GTPase encoded by MTG3 functions in a novel pathway for regulating assembly of the small subunit of yeast mitochondrial ribosomes. J Biol Chem 287:24346-55 (2012) PMID:22621929
